# Arginine deiminase (gene ARCA, UniProt Q1JFY9, HMDBP12518); also called ADI, Arginine dihydrolase, AD

Organism: Streptococcus pyogenes MGAS10270
EC: 3.5.3.6

## Pathways
Arginine biosynthesis (map00220); Biosynthesis of secondary metabolites (map01110); L-arginine degradation via ADI pathway

## Associated metabolites
Carbamoyl

## Gene Ontology
Biological process: arginine catabolic process to ornithine
Cellular component: cytoplasm
Molecular function: arginine deiminase activity

## References
PMID 16636287